PPP2R2B (protein phosphatase 2, regulatory subunit B, beta)
Signalling relations curated in SPIKE. Organism: Homo sapiens.

- Member of: PPP2 (family); PP2A-R (family)
- Interacts with: GABARAPL2 (Y2H) [PMID 17145710]; FTSJ1 (Y2H) [PMID 17145710]; PAK2 (Y2H) [PMID 17145710]; VHL (Y2H) [PMID 17145710]